MNXR119199: protein-N(pi)-phosphohistidine--N-acetyl-D-glucosamine phosphotransferase

Reaction: N-acetyl-beta-D-glucosamine 6-phosphate (MNXM1364174) + an [HPr]-L-histidine (MNXM162244) = an [HPr protein]-Npi-phospho-L-histidine (MNXM162243) + N-acetyl-beta-D-glucosamine (MNXM2138)
Mass and charge balanced.
Compounds:
- N-acetyl-beta-D-glucosamine 6-phosphate (MNXM1364174; chebi:58826), C8H14NO9P, charge -2, SMILES CC(=O)N[C@@H]1[C@@H](O)[C@H](O)[C@@H](COP(=O)([O-])[O-])O[C@H]1O
- an [HPr]-L-histidine (MNXM162244; metacycM:Hpr-Histidine), C6H7N3O*2, charge 0, SMILES [*]N[C@@H](CC1=CNC=N1)C([*])=O
- an [HPr protein]-Npi-phospho-L-histidine (MNXM162243; metacycM:Hpr-pi-phospho-L-histidines), C6H6N3O4P*2, charge -2, SMILES [*]N[C@@H](CC1=CN=CN1P(=O)([O-])[O-])C([*])=O
- N-acetyl-beta-D-glucosamine (MNXM2138; chebi:28009), C8H15NO6, charge 0, SMILES CC(=O)N[C@@H]1[C@@H](O)[C@H](O)[C@@H](CO)O[C@H]1O
EC numbers: 2.7.1.193 (protein-N(pi)-phosphohistidine--N-acetyl-D-glucosamine phosphotransferase)

The same reaction in each source database:
- MetaCyc RXN-15185: an [HPr protein]-Npi-phospho-L-histidine + N-acetyl-beta-D-glucosamine => N-acetyl-beta-D-glucosamine 6-phosphate + an [HPr]-L-histidine
